Reaction: 4-Nitrobenzoylformate <-> CO2 + p-Nitrobenzaldehyde (SABIO-RK)

Enterobacter cloacae: indolepyruvate decarboxylase (EC 4.1.1.74), ipdC (P23234). Source: Studies on structure-function relationships of indolepyruvate decarboxylase from Enterobacter cloacae, a key enzyme of the indole acetic acid pathway (PMID 12752452).
  - 4-Nitrobenzoylformate => CO2 + p-Nitrobenzaldehyde; rate law Michaelis-Menten; recombinant; pH 6.5, 30 °C; concentration(4-Nitrobenzoylformate) 0 to 0.0005 M, kcat/Km(4-Nitrobenzoylformate) 8e+04 M^-1 s^-1, kcat 0.4 ± 0.01 s^-1, Km(4-Nitrobenzoylformate) 5e-06 ± 5e-07 M